Transferred to 7.6.2.12
EC 3.6.3.38
Class: Hydrolases > Acting on acid anhydrides > Acting on acid anhydrides to catalyse transmembrane movement of substances

Comment:
Transferred entry: capsular-polysaccharide-transporting ATPase. Now EC 7.6.2.12, ABC-type capsular-polysaccharide transporter

History:
EC 3.6.3.38 created 2000, deleted 2018
